CREB3 (cAMP responsive element binding protein 3)
Homo sapiens, TRRUST v2

Content: regulatory links found by sentence-based text mining and checked by hand

Activated targets (1):
- CXCR4 (C-X-C motif chemokine receptor 4): PMID 20473547
